NR2F2 (nuclear receptor subfamily 2, group F, member 2)
Signalling relations curated in SPIKE. Organism: Homo sapiens.

- Upstream: NCOR-HDAC3 activates (+) the regulation of PPARG by NR2F2 by mrna stability, acting on NR2F2 [Okamura 2010, PMID 20592862]
- Downstream: NR2F2 inhibits (-) CEBPA by transcription regulation [Okamura 2010, PMID 20592862]
- Downstream: NR2F2 inhibits (-) PPARG. recruits the SMRT co-repressor complex to the first introns located downstream from the
first exons of both PPARG 1 and PPAR-gamma2 mRNAs [Okamura 2010, PMID 20592862]
- Interacts with: HDAC1 [PMID 10704340]; TENT5A (IP) [PMID 15231748, 16713569]; LCK [PMID 8910285]; RXRA [PMID 7479078]; HIPK3 (Y2H) [PMID 15231748]; HNF4A [PMID 18474611]; NR2F6 [PMID 10318855]; MYOD1 [PMID 9826778]; THRA [PMID 7479078]; NR2F2 [PMID 18474611]; NR2F2 [PMID 18474611]; SHH [PMID 15829524, 18250317]